NEM1 (SGD:S000001046)
GO-CAM causal activity model. Organism: Saccharomyces cerevisiae S288C.

Annotated activities:
- NEM1 acts in negative regulation of phospholipid biosynthetic process [genetic interaction: PMID 15889145]
- NEM1 acts in nuclear envelope organization [mutant phenotype: PMID 9822591]
- NEM1 acts in positive regulation of lipid biosynthetic process [mutant phenotype: PMID 32349126]
- NEM1 acts in lipid droplet formation [mutant phenotype: PMID 32349126]
- NEM1 acts in regulation of phospholipid biosynthetic process [mutant phenotype: PMID 30201607]
Other statements:
- NEM1 (contributes to phosphoprotein phosphatase activity (input PAH1)) [direct assay: PMID 15889145]
- NEM1 (located in endoplasmic reticulum) [direct assay: PMID 32349126]
- NEM1 (located in lipid droplet) [direct assay: PMID 26275961]
- NEM1 (located in membrane) [direct assay: PMID 9822591]
- NEM1 (located in mitochondrion) [high throughput direct assay: PMID 14576278]
- NEM1 (part of Nem1-Spo7 phosphatase complex) [physical interaction: PMID 9822591]